(Gal)3 (GalNAc)1 (GlcNAc)1 (LFuc)1
KEGG glycan G06414

## Properties
* Mass: 1057
* Composition: (Gal)3 (GalNAc)1 (GlcNAc)1 (LFuc)1
